Ornithine decarboxylase (gene ODC1, UniProt P27117, BMDBP00922)

Organism: Bos taurus
Type: enzyme
EC: 4.1.1.17
General function: Amino acid transport and metabolism
Specific function: Catalyzes the first and rate-limiting step of polyamine biosynthesis that converts ornithine into putrescine, which is the precursor for the polyamines, spermidine and spermine. Polyamines are essential for cell proliferation and are implicated in cellular processes, ranging from DNA replication to apoptosis.

Reactions:
Ornithine => Putrescine + Carbon dioxide

Pathways:
Amine and polyamine biosynthesis; Putrescine biosynthesis via L-ornithine pathway; Putrescine from L-ornithine: step 1/1

Associated metabolites:
Ornithine; Putrescine; Pyridoxal 5'-phosphate